butylbenzyl phthalate
Apodemus agrarius, Comparative Toxicogenomics Database, MeSH C027561

Butylbenzyl phthalate results in increased expression of mRNA:
- COX1, CYP1A1, GHR, SHBG (PMID 33822518)

Effects on cell and tissue processes:
- butylbenzyl phthalate results in decreased cellular metabolic process, in Embryo, Mammalian, Fibroblasts, Cells, Cultured (PMID 33822518)
